CTL1 (SGD:S000004792)
GO-CAM causal activity model. Organism: Saccharomyces cerevisiae S288C.

Annotated activities:
- CTL1 has no recorded biological process [no data found: GO_REF:0000015]
- CTL1 has polynucleotide 5'-phosphatase activity [direct assay: PMID 10219091]
Other statements:
- CTL1 (located in cytoplasm) [direct assay: PMID 10219091]
- CTL1 (located in nucleus) [direct assay: PMID 10219091]